Organism: Drosophila melanogaster

Components:
- rst (Irregular chiasm C-roughest protein, UniProt Q08180)
- hbs (UniProt Q9V787)

Evidence: physical interaction evidence used in manual assertion (ECO:0000353); intact:EBI-6894979

Complex: hbs-rst cell adhesion complex
Complex Portal accession: CPX-2998
Also called: hbs-iccr complex

Multi-purpose cell adhesion molecule (CAM) complex. Probable roles in epithelial remodeling process in the developing eye and myoblast fusion during muscle development.

Gene Ontology: compound eye photoreceptor cell differentiation (GO:0001751); regulation of striated muscle tissue development (GO:0016202); regulation of myoblast fusion (GO:1901739); cell-cell adhesion (GO:0098609); protein complex involved in cell adhesion (GO:0098636); plasma membrane (GO:0005886)